C1a-C1b:*-S4a:C5a-C1c; C5a-C1c:O5a+*-*+N1a:C1a+C6a-C1b+C6a
KEGG reaction class RC01784 (atom-type changes at the reaction centre, the different atoms and the matched atoms)

Substrate-product pairs:
Pyruvate / L-Cysteate
Pyruvate / S-(Hercyn-2-yl)-L-cysteine S-oxide

Reactions:
L-Cysteate + H2O <=> Pyruvate + HSO3- + Ammonia (R07634)
S-(Hercyn-2-yl)-L-cysteine S-oxide + Reduced acceptor <=> Ergothioneine + Pyruvate + Ammonia + Acceptor (R11023)
S-(Hercyn-2-yl)-L-cysteine S-oxide + H2O <=> 2-(Hydroxysulfanyl)hercynine + Pyruvate + Ammonia (R11864)

Pathways:
Cysteine and methionine metabolism (rn00270)
Metabolic pathways (rn01100)

Orthologs:
L-cysteate sulfo-lyase [EC:4.4.1.25] (K17950)
hercynylcysteine S-oxide lyase [EC:4.4.1.36] (K18913)
hercynylcysteine S-oxide lyase [EC:4.4.1.36] (K20247)
